References for The Nucleotide-sensitive Anion-selective Channel, ICln (ICln) Family (TC 1.A.47)

Ritter, M., A. Ravasio, M. Jakab, S. Chwatal, J. Fürst, A. Laich, M. Gschwenter, S. Signorelli, C. Burtscher, S. Eichmüller, and M. Paulmichl. (2003). Cell swelling stimulates cytosol to membrane transposition of ICln. J. Biol. Chem. 278: 50163-50174.
Tamma, G., G. Procino, A. Strafino, E. Bononi, G. Meyer, M. Paulmichl, V. Formoso, M. Svelto, and G. Valenti. (2007). Hypotonicity induces aquaporin-2 internalization and cytosol-to-membrane translocation of ICln in renal cells. Endocrinology 148: 1118-1130.
Wunderlich, J. (2022). Updated List of Transport Proteins in. Front Cell Infect Microbiol 12: 926541.